Organism: Synechocystis sp. (strain ATCC 27184 / PCC 6803 / Kazusa)

Sub-pathway: 5-phospho-alpha-D-ribose 1-diphosphate from D-ribose 5-phosphate (route I)
Step 1 of 1: Ribose-phosphate pyrophosphokinase, gene prs (sll0469), UniProt Q55848, EC 2.7.6.1
  D-ribose 5-phosphate + ATP = 5-phospho-alpha-D-ribose 1-diphosphate + AMP + H(+) [RHEA:15609]
  Cofactors: Mg(2+)
  Location: Cytoplasm
  Evidence for the pathway: by sequence model

Pathway: 5-phospho-alpha-D-ribose 1-diphosphate biosynthesis (metabolic intermediate biosynthesis) in Synechocystis sp. (strain ATCC 27184 / PCC 6803 / Kazusa).
